GLYR1
Type: protein
Organism: Homo sapiens
Identifier: Q49A26
Protein name: Cytokine-like nuclear factor N-PAC

Curated causal relations that act on it:
SPOP (Speckle-type POZ protein) destabilizes GLYR1 by binding.
  Evidence (PMID 25278611; Homo sapiens, HEK-293 cell): Here, we analyzed changes in the ubiquitin landscape induced by prostate cancer-associated mutations of SPOP, an E3 ubiquitin ligase substrate-binding protein. SPOP mutants impaired ubiquitylation of a subset of proteins in a dominant-negative fashion. Of these, DEK and TRIM24 emerged as effector substrates consistently up-regulated by SPOP mutants. Up-regulation of DEK, TRIM24 and NCOA3 is a feature of prostate cancer SPOP mutations.

LUBAC (complex: RNF31, RBCK1) destabilizes GLYR1 by ubiquitination at Lys495 (NILQGNFkPDFYLKY), Lys338 (VSDPKAAkDLVLGPS), Lys535 (NEVYKRAkALDQSDN), Lys505 (FYLKYIQkDLRLAIA).
  Evidence (PMID 25278611; Homo sapiens, HEK-293 cell): Here, we analyzed changes in the ubiquitin landscape induced by prostate cancer-associated mutations of SPOP, an E3 ubiquitin ligase substrate-binding protein. SPOP mutants impaired ubiquitylation of a subset of proteins in a dominant-negative fashion. Of these, DEK and TRIM24 emerged as effector substrates consistently up-regulated by SPOP mutants. Up-regulation of DEK, TRIM24 and NCOA3 is a feature of prostate cancer SPOP mutations.